Polyamine catabolic process (Dmel)
GO-CAM causal activity model. Organism: Drosophila melanogaster.
There are paralogs for CG7737

Activities:
1. diamine N-acetyltransferase activity, enabled by Sat [sequence similarity: GO_REF:0000024]
   spermine(4+) => N(1)-acetylsperminium(3+) [GO_REF:0000024]
   part of: spermine catabolic process [PMID 40770267]
2. N(1)-acetylpolyamine oxidase activity, enabled by Paox [sequence similarity: GO_REF:0000024]
   N(1)-acetylsperminium(3+) => spermidine(3+) [GO_REF:0000024]
   occurs in: peroxisomal matrix [GO_REF:0000024]
   part of: spermine catabolic process [PMID 40770267]
3. spermine oxidase activity, enabled by CG7737 [sequence similarity: GO_REF:0000024]
   spermine(4+) => spermidine(3+) [GO_REF:0000024]
   part of: spermine catabolic process [PMID 40770267]
4. diamine N-acetyltransferase activity, enabled by Sat [sequence similarity: GO_REF:0000024]
   spermidine(3+) => N(1)-acetylspermidinium(2+) [GO_REF:0000024]
   part of: spermidine catabolic process [PMID 40770267]
5. N(1)-acetylpolyamine oxidase activity, enabled by Paox [sequence similarity: GO_REF:0000024]
   N(1)-acetylspermidinium(2+) => 1,4-butanediammonium [GO_REF:0000024]
   occurs in: peroxisomal matrix [GO_REF:0000024]
   part of: spermidine catabolic process [PMID 40770267]

Gene products: CG7737, Paox, Sat